Compound: Normorphine
KEGG compound C11785

[Properties]
Formula: C16H17NO3
Exact mass: 271.1208
Mol weight: 271.31

[Reactions]
Morphine + [Reduced NADPH---hemoprotein reductase] + Oxygen <=> Normorphine + Formaldehyde + [Oxidized NADPH---hemoprotein reductase] + H2O (R08265, EC 1.14.14.1)

[Pathways]
Drug metabolism - cytochrome P450 (map00982)

[Classification]
Narcotics and psychotropics in Japan [br08308.html] > Narcotics by Control Act Article 2 Table 1 (76 substances)

[Cross-references]
CAS: 466-97-7
PubChem: 13949
ChEBI: 7633
J-GLOBAL: J5.905F
